macrophomene synthase
EC 4.2.3.221
Also called: MpMS

Reactions in KEGG:
all-trans-Hexaprenyl diphosphate <=> Macrophomene + Diphosphate (R13293)

Orthologs:
hexaprenyl diphosphate synthase / macrophomene synthase (K27607)
